TRAV21 (Homo sapiens): relations recorded in Comparative Toxicogenomics Database

TRAV21 is affected by 17beta-estradiol [PMID 22217510]; norethisterone acetate [PMID 22217510].